D-beta-Phenylalanine
KEGG compound C20488
Also called: (S)-3-Amino-3-phenylpropanoate; (S)-beta-Phenylalanine

Properties:
  Formula: C9H11NO2
  Exact mass: 165.079
  Mol weight: 165.1891

Reactions:
  L-Phenylalanine <=> D-beta-Phenylalanine (R10287, EC 5.4.3.11)

Cross-references:
  PubChem: 163312225
  PDB-CCD: SFE[PDBj]
